Organism: Homo sapiens
Assembly: Heterodimer

Components:
ITGB1 (Integrin beta-1, UniProt P05556), 1 copy
ITGA6 (Integrin alpha-6, UniProt P23229), 1 copy

Reactome: R-HSA-204443
ChEMBL targets: CHEMBL3885596
Evidence: physical interaction evidence used in manual assertion (ECO:0000353); intact:EBI-2436623
References: PMID 19693543, PMID 12297042

Complex: Integrin alpha6-beta1 complex
Complex Portal accession: CPX-1803
Also called: alpha-6/beta-1 integrin complex; α6β1 integrin complex

Cell adhesion, bi-directional signaling receptor which functions as a link between the extra-cellular matrix and the cytoskeleton. Receptor for laminin on platelets.

Properties: Heterodimer of an alpha and a beta subunit. The alpha subunit is composed of an heavy and a light chain linked by a disulfide bond. The ligand-binding site forms in a region at the intersection of the integrin alpha-chain beta-propeller and the betaI domain, with the alpha chain being central in determining ligand specificity.

Gene Ontology: alpha6-beta1 integrin complex (GO:0034675); transmembrane signaling receptor activity (GO:0004888); integrin-mediated signaling pathway (GO:0007229); cell-matrix adhesion (GO:0007160)